A compound

## Properties
  Formula: C12H19NO14SR2

## Reactions
  this compound <=> Heparosan-N-sulfate L-iduronate (R04389, EC 5.1.3.17)
  3'-Phosphoadenylyl sulfate + Heparosan D-glucuronate <=> Adenosine 3',5'-bisphosphate + this compound (R13047, EC 2.8.2.8)

The compound described above: Heparosan-N-sulfate D-glucuronate
KEGG compound C04196
Also called: Poly[(1->4)-beta-D-glucuronosyl-(1->4)-N-sulfo-alpha-D-glucosaminyl]

## Comment
  The disaccharide repeating unit is shown here.
  R = linear polysaccharide

## Cross-references
  PubChem: 6869
  ChEBI: 17831
